One subsystem of Lesiczka2024 - Genome-scale metabolic model of Rickettsia helvetica (BioModels MODEL2404170002), a genome-scale metabolic model of Rickettsia helvetica: 11 reactions and 8 genes.
The model assigns no subsystems; reactions are grouped by the KEGG pathway of their KEGG reaction, so a group may be only a fragment of its pathway.

1. N-acetylglucosamine kinase, EC 2.7.1.59
   N-Acetyl-D-glucosamine + ATP => N-Acetyl-D-glucosamine 6-phosphate + ADP + H+  (cytosol)
   Rhea 17417, 17418; KEGG R01201; MetaNetX MNXR95249

2. N-acetylmuramate 6-phosphate hydrolase, EC 4.2.1.126
   N-acetylmuramate 6-phosphate + H2O => N-Acetyl-D-glucosamine 6-phosphate + D-Lactate  (cytosol)
   Rhea 26410, 26411; KEGG R08555; MetaNetX MNXR95273

3. Mannose 1 phosphate guanylyltransferase, EC 2.7.7.13
   GTP + H+ + D-Mannose 1-phosphate => GDP-D-mannose + Diphosphate  (cytosol)
   Genes: Ir9_Rh_00153
   Rhea 15229, 15230; KEGG R00885; MetaNetX MNXR101375

4. Mannose-1-phosphate guanylyltransferase (GDP), EC 2.7.7.22
   GDP + H+ + D-Mannose 1-phosphate => GDP-D-mannose + Phosphate  (cytosol)
   Genes: Ir9_Rh_00153 or Ir9_Rh_00154
   Rhea 12905, 12906; KEGG R00883; MetaNetX MNXR101376

5. Phosphoglucosamine mutase, EC 5.4.2.10
   D-Glucosamine 1-phosphate <=> D-Glucosamine 6-phosphate  (cytosol)
   Genes: Ir9_Rh_01288
   Rhea 23424, 23425; KEGG R02060; MetaNetX MNXR102526

6. Phosphomannomutase, EC 5.4.2.8
   D-Mannose 1-phosphate <=> D-Mannose 6-phosphate  (cytosol)
   Genes: Ir9_Rh_01288
   Rhea 11140, 11141; KEGG R01818; MetaNetX MNXR101729

7. Mannose-6-phosphate isomerase, EC 5.3.1.8
   D-Mannose 6-phosphate <=> D-Fructose 6-phosphate  (cytosol)
   Genes: Ir9_Rh_00153
   KEGG R01819; MetaNetX MNXR101382

8. UDP-N-acetyl-D-glucosamine 2-epimerase (Hydrolysis), EC 3.2.1.183, 5.1.3.14, 5.1.3.7
   H2O + UDP-N-acetyl-D-glucosamine <=> N-Acetyl-D-mannosamine + H+ + UDP  (cytosol)
   Genes: Ir9_Rh_01059
   Rhea 30683, 30684; KEGG R00414; MetaNetX MNXR105025

9. UDP-N-acetylglucosamine 1-carboxyvinyltransferase, EC 2.5.1.7
   Phosphoenolpyruvate + UDP-N-acetyl-D-glucosamine => Phosphate + UDP-N-acetyl-3-O-(1-carboxyvinyl)-D-glucosamine  (cytosol)
   Genes: Ir9_Rh_01567
   Rhea 18681, 18682; KEGG R00660; MetaNetX MNXR105032

10. UDP-N-acetylenolpyruvoylglucosamine reductase, EC 1.3.1.98
   H+ + NADPH + UDP-N-acetyl-3-O-(1-carboxyvinyl)-D-glucosamine => NADP+ + UDP-N-acetylmuramate  (cytosol)
   Genes: Ir9_Rh_00916
   Rhea 12248, 12249; KEGG R03192; MetaNetX MNXR141027

11. UDPglucose 4-epimerase, EC 5.1.3.2
   UDPglucose <=> UDPgalactose  (cytosol)
   Genes: Ir9_Rh_00186 or Ir9_Rh_01058
   Rhea 22168, 22169; KEGG R00291; MetaNetX MNXR143428

Subsystem: Amino sugar and nucleotide sugar metabolism